A KEGG ortholog group

Pathways
  NOD-like receptor signaling pathway (map04621)

Diseases
  Pyogenic sterile arthritis, pyoderma gangrenosum, and acne syndrome (H00287)
  Autoinflammatory syndrome with cytopenia, hyperzincemia, and hypercalprotectinemia (H03025)

Functional classification
  KEGG Orthology (KO) > Brite Hierarchies > Protein families: genetic information processing > Membrane trafficking
  Membrane trafficking > Endocytosis > Bin/Amphiphysin/Rvs (BAR) family proteins > F-BAR proteins

This ortholog is proline-serine-threonine phosphatase interacting protein 1.
KEGG ortholog K12804
Symbol: PSTPIP1

Genes in model organisms
  Homo sapiens (human): PSTPIP1
  Mus musculus (house mouse): Pstpip1
  Rattus norvegicus (rat): Pstpip1
  Danio rerio (zebrafish): pstpip1a, pstpip1b

References
  Shoham NG et al. Pyrin binds the PSTPIP1/CD2BP1 protein, defining familial Mediterranean fever and PAPA syndrome as disorders in the same pathway. Proc Natl Acad Sci U S A 100:13501-6 (2003) doi:10.1073/pnas.2135380100
  Li J et al. A cdc15-like adaptor protein (CD2BP1) interacts with the CD2 cytoplasmic domain and regulates CD2-triggered adhesion. EMBO J 17:7320-36 (1998) PMID:9857189
